MNXR160509: Transport of 1-Palmitoylglycerophosphoethanolamine

Reaction: H(+) (MNXM1) [side 1] + 1-hexadecanoyl-sn-glycero-3-phosphoethanolamine (MNXM32511) [side 2] + ADP (MNXM40333) [side 1] + phosphate (MNXM9) [side 1] = 1-hexadecanoyl-sn-glycero-3-phosphoethanolamine (MNXM32511) [side 1] + ATP (MNXM3) [side 1] + H2O (WATER) [side 1]
Mass and charge balanced. Transport between compartments.
Compounds:
- H(+) (MNXM1; mnx:PROTON), H, charge 1, SMILES [H+]
- 1-hexadecanoyl-sn-glycero-3-phosphoethanolamine (MNXM32511; chebi:73004), C21H44NO7P, charge 0, SMILES CCCCCCCCCCCCCCCC(=O)OC[C@@H](O)COP(=O)([O-])OCC[NH3+]
- ADP (MNXM40333; chebi:456216), C10H12N5O10P2, charge -3, SMILES NC1=NC=NC2=C1N=CN2[C@@H]1O[C@H](COP(=O)([O-])OP(=O)([O-])[O-])[C@@H](O)[C@H]1O
- phosphate (MNXM9; chebi:43474), HO4P, charge -2, SMILES [H]OP(=O)([O-])[O-]
- ATP (MNXM3; chebi:30616), C10H12N5O13P3, charge -4, SMILES NC1=NC=NC2=C1N=CN2[C@@H]1O[C@H](COP(=O)([O-])OP(=O)([O-])OP(=O)([O-])[O-])[C@@H](O)[C@H]1O
- H2O (WATER; mnx:WATER), H2O, charge 0, SMILES [H]O[H]
EC numbers: 3.6.3.1 (Transferred entry: 7.6.2.1)

The same reaction in each source database:
- BiGG PELPALM_HSABCt (Transport of 1-Palmitoylglycerophosphoethanolamine): ADP C10H12N5O10P2 [cytosol] + H+ [cytosol] + Phosphate [cytosol] + 1-Palmitoylglycerophosphoethanolamine [extracellular] = ATP C10H12N5O13P3 [cytosol] + H2O H2O [cytosol] + 1-Palmitoylglycerophosphoethanolamine [cytosol]
- ModelSEED rxn18286 (Mg2+-ATPase; 3.6.3.1-RXN.ce.metaexp.CPD-8353_CPD-8353; ATP phosphohydrolase (phospholipid-flipping); aminophospholipid-transporting ATPase; flippase; phospholipid-translocating ATPase): H2O [inside] + ATP [inside] + 1-16:0-lysoPE [inside] = ADP [inside] + Phosphate [inside] + H+ [inside] + 1-16:0-lysoPE [outside]
- VMH PELPALM_HSABCt: Water [cytosol] + ATP [cytosol] + 1-Palmitoylglycerophosphoethanolamine [cytosol] => h [cytosol] + ADP [cytosol] + hydrogenphosphate [cytosol] + 1-Palmitoylglycerophosphoethanolamine [extracellular]
